TTN-AS1 (Homo sapiens): relations recorded in Comparative Toxicogenomics Database

TTN-AS1 is affected by avobenzone [PMID 31016361]; methylmercury chloride [PMID 28001369]; sodium arsenite [PMID 29301061].